Regulon: TrpR regulon
Species: Moritella sp. PE36
Database: RegPrecise 3
Biological process: Tryptophan biosynthesis
Effector: Tryptophan
Regulator family: TrpR
Regulator locus tag: PE36_21864
Regulog: TrpR - Psychromonadaceae/Aeromonadales
Regulator type: Transcription factor
Regulation mode: repressor
Size: 2 genes in 1 operons
Method: comparative genomics reconstruction; positions are relative to the first gene's start codon

Regulated operons:
Operon trpR-mtr
  Site: TGTAATGCTGTACTATTACG at 3 (score 6.2)
  trpR (PE36_21864): Trp operon repressor
  mtr (PE36_21859): Tryptophan-specific transport protein
